L-alanyl-gamma-D-glutamyl-meso-diaminoheptanedioate (cpd40101) in ModelSEED biochemistry

formula C15H25N4O8, charge -1; SMILES C[C@H]([NH3+])C(=O)N[C@H](CCC(=O)N[C@H](CCC[C@H]([NH3+])C(=O)[O-])C(=O)[O-])C(=O)[O-]; InChIKey FMNCPUGORYYCEM-AXTSPUMRSA-M

Synonyms: (2S,6R)-2-azaniumyl-6-{[(4R)-4-{[(2S)-2-azaniumylpropanoyl]amino}-4-carboxylatobutanoyl]amino}heptanedioate; L-Ala-gamma-D-Glu-meso-Dap(1-); L-alanyl-D-glutamyl-diaminopimelate anion; L-alanyl-gamma-D-glutamyl-diaminopimelate; L-alanyl-gamma-D-glutamyl-meso-diaminopimelate anion

ChEBI 61401

Formed in:
- H2O [inside] + ATP [inside] + L-alanyl-gamma-D-glutamyl-meso-diaminoheptanedioate [outside] => ADP [inside] + Phosphate [inside] + H+ [inside] + L-alanyl-gamma-D-glutamyl-meso-diaminoheptanedioate [inside] (rxn49909)
- H2O + L-alanyl-gamma-D-glutamyl-meso-diaminoheptanedioate-D-alanine <=> D-Alanine + L-alanyl-gamma-D-glutamyl-meso-diaminoheptanedioate (rxn49913)
- H+ [outside] + L-alanyl-gamma-D-glutamyl-meso-diaminoheptanedioate [outside] <=> H+ [inside] + L-alanyl-gamma-D-glutamyl-meso-diaminoheptanedioate [inside] (rxn55678)
Consumed in:
- H2O + L-alanyl-gamma-D-glutamyl-meso-diaminoheptanedioate <=> meso-2,6-Diaminopimelate + L-alanine-D-glutamate (rxn49823)
- ATP + UDP-MurNAc + L-alanyl-gamma-D-glutamyl-meso-diaminoheptanedioate <=> ADP + Phosphate + H+ + UDP-N-acetylmuramoyl-L-alanyl-D-gamma-glutamyl-meso-2-6-diaminopimelate (rxn49893)